beta-D-galactosyl-1,4-beta-D-glucosylceramide galactohydrolase
KEGG reaction R03355

Equation:
Lactosylceramide + H2O <=> Glucosylceramide + D-Galactose

Compounds:
H2O (C00001, H2O)
D-Galactose (C00124, C6H12O6)
Glucosylceramide (C01190, C25H46NO8R)
Lactosylceramide (C01290, C31H56NO13R)

Substrate-product pairs:
D-Galactose / Lactosylceramide (RC00049)
Glucosylceramide / Lactosylceramide (RC00049)

Pathways:
Sphingolipid metabolism (map00600)
Metabolic pathways (map01100)

Enzymes:
beta-galactosidase (EC 3.2.1.23)

Orthologs:
beta-galactosidase (lacZ, K01190): Arabidopsis AT3G54440; E. coli lacZ
beta-galactosidase (GLB1, ELNR1, K12309): human GLB1; Arabidopsis BGAL17, BGAL2

Comment:
Same as: R06099
